Drug resistance of ALK mutants

Organism: Homo sapiens
Source: Reactome R-HSA-9700649

Part of: Signaling by ALK in cancer
Child pathways:
- ASP-3026-resistant ALK mutants
- crizotinib-resistant ALK mutants
- alectinib-resistant ALK mutants
- NVP-TAE684-resistant ALK mutants
- lorlatinib-resistant ALK mutants
- ceritinib-resistant ALK mutants
- brigatinib-resistant ALK mutants

Aberrant ALK activity arises through fusions, point mutations, overexpression or amplifications and has been shown to be an oncogenic driver in a number of cancers including anaplastic large cell lymphoma (ALCL), non-small cell lung cancer (NSCLC), inflammatory myofibroblastic tumors (IMTs) neuroblastomas and more (reviewed in Della Corte et al, 2018; Lin et al, 2017). As a result, ALK is a promising therapeutic target for inhibition with tyrosine kinase inhibitors. Crizotinib, ceritinib, brigatinib, alectinib and lorlatinib are all approved for the treatment of ALK-driven cancers, however resistance commonly develops either as a result of accumulating secondary mutations, or through activation of bypass pathways that remove the dependence on ALK signaling (reviewed in Della Corte et al, 2017; Roskoski, 2013; Lin et al, 2017).
PMID: 29455642, 28122866, 23201355

Participating genes (sub-pathways included) (1): ALK